Organism: Nocardiaceae
Source: RegPrecise 3
Regulator type: Transcription factor
Regulation mode: repressor
Genomes: Rhodococcus sp. RHA1 (5 genes); Rhodococcus erythropolis PR4 (5 genes); Nocardia farcinica IFM 10152 (3 genes); Rhodococcus opacus B4 (5 genes)
Most common sites: TTTTTTCGGGTGCCCGAACTTT, AAAGTTCGCCATACCTAAATCT, TGGTTTCGGCAAGCCGAACATT, TAAGTTCGGTTAACCAAACTTT, ATTGTTCGGCTATACGAACTTG, AAAGTTCGGCTCCCCGAACTCT

Regulated gene orthologs, most conserved first:
- mntC (Manganese ABC transporter, periplasmic-binding protein): 4 of 4 genomes (RHA1_ro07271, RER_59770, nfa24340, ROP_70570)
- mntA (Manganese ABC transporter, ATP-binding protein): 4 of 4 genomes (RHA1_ro07270, RER_59760, nfa24350, ROP_70560)
- mntB (Manganese ABC transporter, inner membrane permease protein): 4 of 4 genomes (RHA1_ro07269, RER_59750, nfa24360, ROP_70550)
- mntH (Manganese transport protein, NRAMP family): 3 of 4 genomes (RHA1_ro05067, RER_51720, ROP_51290)
- sodA (Superoxide dismutase [Mn] (EC 1.15.1.1)): 3 of 4 genomes (RHA1_ro04009, RER_01640, ROP_38900)

Regulog: MntR - Nocardiaceae
Biological process: Manganese homeostasis
Effector: Manganese ion, (Mn2+)
Regulator family: DtxR
